# aldoxime,[reduced NADPH---hemoprotein reductase]:oxygen oxidoreductase
KEGG reaction R13790

Equation:
Aldoxime + [Reduced NADPH---hemoprotein reductase] + Glutathione + Oxygen <=> S-Glutathione-thiohydroximate + [Oxidized NADPH---hemoprotein reductase] + 2 H2O
